MNXR198981: L-threonine:[L-threonyl-carrier protein] ligase (AMP-forming)

Reaction: diphosphate (MNXM11) + L-threonyl group (MNXM59560) + AMP (MNXM728294) = L-threonine (MNXM142) + Peptidyl-carrier protein (MNXM162583) + ATP (MNXM3)
Not balanced or not checked.
EC numbers: 6.2.1.70 (L-threonine--[L-threonyl-carrier protein] ligase)

The same reaction in each source database:
- KEGG R12774 (L-threonine:[L-threonyl-carrier protein] ligase (AMP-forming)): ATP + L-Threonine + Peptidyl-carrier protein <=> AMP + Diphosphate + L-Threonyl-[L-threonyl-carrier protein]
